Automatic matches of the figure's words to Caenorhabditis elegans gene names (unchecked): coq-4, coq-3, coq-6, coq-2
Automatic matches of the figure's words to Danio rerio gene names (unchecked): coq4, coq10a, coq3, coq9, coq7, coq8b, pdss1, pdss2, coq6, coq2
Automatic matches of the figure's words to Drosophila melanogaster gene names (unchecked): Coq4, Coq3, coq, Coq9, Coq7, Pdss2, Coq6, Hao, Coq2, Eh, Coa
Automatic matches of the figure's words to Homo sapiens gene names (unchecked): COQ4, COQ10A, COQ3, PARL, COQ9, COQ7, COQ8B, PDSS1, PDSS2, COQ6, COQ2
Automatic matches of the figure's words to Mus musculus gene names (unchecked): Coq4, Coq10a, oh, Coq3, Parl, Coq9, Coq7, Coq8b, Pdss1, Pdss2, Coq6, Coq2, Eh

Caption: Coenzyme Q10biosynthetic pathway and CoQ10 redox cycle. (a) Schematic model of human CoQ10biosynthetic pathway. The red color indicates proteins with enzymatic activity. The green color indicates proteins with regulatory function. The blue color shows currently unidentified enzymes. Figures of mouse, C. elegans, D. melanogaster, and zebrafish illustrate animal models with mutation in each specific protein. (b) Model of human CoQ10biosynthetic complex, containing at least COQ3–COQ9 and lipids, such as CoQ itself. (c) Chemical structure of coenzyme Q10 and its redox cycle. 4-HB = 4-hydroxybenzoic Acid; DDMQ = demethoxy-demethyl-ubiquinone; DMQ = demethoxyubiquinone; DMeQ = demethylubiquinone.
Paper: Animal Models of Coenzyme Q Deficiency: Mechanistic and Translational Learnings. Pilar González-García, et al. Antioxidants (Basel). 2021 Nov;10(11):1687. PMC8614664, F2
Pathway figure: Animal Models of Coenzyme Q Deficiency: Mechanistic and Translational Learnings
